Proposed Biosynthetic Pathway from Paromamine to the Gentamicin C ComplexThe early steps in the pathway lead from the pseudodisaccharide paromamine to the branch point at gentamicin X2
Specificity and Promiscuity at the Branch Point in Gentamicin Biosynthesis. Junhong Guo, et al. Chem Biol. 2014 May 22;21(5):608-618. PMC4039129, F1

Proposed Biosynthetic Pathway from Paromamine to the Gentamicin C ComplexThe early steps in the pathway lead from the pseudodisaccharide paromamine to the branch point at gentamicin X2. The five main components of the clinically-used gentamicin C complex are shown in green. The proposed roles of the radical S-adenosylmethionine-dependent methyltransferases GenD1 and GenK are indicated. The role of GenK has been established by previous in vitro work. Intermediates 6′-DOX and 6′-DOG, newly-detected in this study, are shown in blue. The roles of dehydrogenase GenQ and aminotransferase GenB1 are revealed in this study, as well as the involvement of GenB3 and GenB4 in the steps from intermediates JI-20A and JI-20B to the gentamicin C complex, and of GenB2 in epimerization of gentamicin C2a to gentamicin C2. For further details see the text. KMBA, 2-keto-3-methylthiobutyric acid; 6′-DOG, 6′-dehydro-6′-oxo-G418; 6′-DOX, 6′-dehydro-6′-oxo-gentamicin X2.

Automatic matches of the figure's words to Homo sapiens gene names (unchecked): C1QC, GPR162, C1S, C1QB, C1R, C2, C1QA
